Pathway: L-arginine biosynthesis
Organism: Mycobacterium tuberculosis (strain CDC 1551 / Oshkosh)

Class: Amino-acid biosynthesis

Regulator: Arginine repressor, gene argR (MT1695), UniProt P9WPY8
  Location: Cytoplasm
  Function: Regulates arginine biosynthesis genes.

Sub-pathway: L-ornithine and N-acetyl-L-glutamate from L-glutamate and N(2)-acetyl-L-ornithine (cyclic)
Step 1 of 1: Arginine biosynthesis bifunctional protein ArgJ, gene argJ (MT1691), UniProt P9WPZ2, EC 2.3.1.35, 2.3.1.1
  N(2)-acetyl-L-ornithine + L-glutamate = N-acetyl-L-glutamate + L-ornithine [RHEA:15349]
  L-glutamate + acetyl-CoA = N-acetyl-L-glutamate + CoA + H(+) [RHEA:24292]
  Location: Cytoplasm
  Function: Catalyzes two activities which are involved in the cyclic version of arginine biosynthesis: the synthesis of N-acetylglutamate from glutamate and acetyl-CoA as the acetyl donor, and of ornithine by transacetylation between N(2)-acetylornithine and glutamate.
  Evidence for the pathway: by sequence model

Sub-pathway: N(2)-acetyl-L-ornithine from L-glutamate
Step 1 of 4: Arginine biosynthesis bifunctional protein ArgJ, gene argJ (MT1691), UniProt P9WPZ2, EC 2.3.1.35, 2.3.1.1
  N(2)-acetyl-L-ornithine + L-glutamate = N-acetyl-L-glutamate + L-ornithine [RHEA:15349]
  L-glutamate + acetyl-CoA = N-acetyl-L-glutamate + CoA + H(+) [RHEA:24292]
  Location: Cytoplasm
  Function: Catalyzes two activities which are involved in the cyclic version of arginine biosynthesis: the synthesis of N-acetylglutamate from glutamate and acetyl-CoA as the acetyl donor, and of ornithine by transacetylation between N(2)-acetylornithine and glutamate.
  Evidence for the pathway: by sequence model
Step 2 of 4: Acetylglutamate kinase, gene argB (MT1692), UniProt P9WQ00, EC 2.7.2.8
  N-acetyl-L-glutamate + ATP = N-acetyl-L-glutamyl 5-phosphate + ADP [RHEA:14629]
  Location: Cytoplasm
  Function: Catalyzes the ATP-dependent phosphorylation of N-acetyl-L-glutamate.
  Evidence for the pathway: by sequence model
Step 3 of 4: N-acetyl-gamma-glutamyl-phosphate reductase, gene argC (MT1690), UniProt P9WPZ8, EC 1.2.1.38
  N-acetyl-L-glutamate 5-semialdehyde + phosphate + NADP(+) = N-acetyl-L-glutamyl 5-phosphate + NADPH + H(+) [RHEA:21588]
  Location: Cytoplasm
  Evidence for the pathway: by sequence model
Step 4 of 4: Acetylornithine aminotransferase, gene argD (MT1693), UniProt P9WPZ6, EC 2.6.1.11
  N(2)-acetyl-L-ornithine + 2-oxoglutarate = N-acetyl-L-glutamate 5-semialdehyde + L-glutamate [RHEA:18049]
  Cofactors: pyridoxal 5'-phosphate
  Location: Cytoplasm
  Evidence for the pathway: by sequence model

Sub-pathway: carbamoyl phosphate from bicarbonate
Step 1 of 1: Carbamoyl phosphate synthase small chain, gene carA (MT1427), UniProt P9WPK4, EC 6.3.5.5
  hydrogencarbonate + L-glutamine + 2 ATP + H2O = carbamoyl phosphate + L-glutamate + 2 ADP + phosphate + 2 H(+) [RHEA:18633]
  L-glutamine + H2O = L-glutamate + NH4(+) [RHEA:15889]
  Function: Small subunit of the glutamine-dependent carbamoyl phosphate synthetase (CPSase). CPSase catalyzes the formation of carbamoyl phosphate from the ammonia moiety of glutamine, carbonate, and phosphate donated by ATP, constituting the first step of 2 biosynthetic pathways, one leading to arginine and/or urea and the other to pyrimidine nucleotides. The small subunit (glutamine amidotransferase) binds and cleaves glutamine to supply the large subunit with the substrate ammonia.
  Evidence for the pathway: by sequence model
Step 1 of 1: Carbamoyl phosphate synthase large chain, gene carB (MT1428), UniProt P9WPK2, EC 6.3.4.16, 6.3.5.5
  hydrogencarbonate + L-glutamine + 2 ATP + H2O = carbamoyl phosphate + L-glutamate + 2 ADP + phosphate + 2 H(+) [RHEA:18633]
  hydrogencarbonate + NH4(+) + 2 ATP = carbamoyl phosphate + 2 ADP + phosphate + 2 H(+) [RHEA:18029]
  Cofactors: Mg(2+), Mn(2+)
  Evidence for the pathway: by sequence model

Sub-pathway: L-arginine from L-ornithine and carbamoyl phosphate
Step 1 of 3: Ornithine carbamoyltransferase, gene argF (MT1694), UniProt P9WIT8, EC 2.1.3.3
  carbamoyl phosphate + L-ornithine = L-citrulline + phosphate + H(+) [RHEA:19513]
  Location: Cytoplasm
Step 2 of 3: Argininosuccinate synthase, gene argG (MT1696), UniProt P9WPW6, EC 6.3.4.5
  L-citrulline + L-aspartate + ATP = 2-(N(omega)-L-arginino)succinate + AMP + diphosphate + H(+) [RHEA:10932]
  Location: Cytoplasm
  Evidence for the pathway: by sequence model
Step 3 of 3: Argininosuccinate lyase, gene argH (MT1697), UniProt P9WPY6, EC 4.3.2.1
  2-(N(omega)-L-arginino)succinate = fumarate + L-arginine [RHEA:24020]
  Location: Cytoplasm
  Evidence for the pathway: by sequence model
